An enzyme

## Reaction
- fluoren-9-ol + NAD(P)+ = fluoren-9-one + NAD(P)H + H+

## Reactions in KEGG
- Fluoren-9-ol + NAD+ <=> Fluoren-9-one + NADH + H+ (R05349)
- Fluoren-9-ol + NADP+ <=> Fluoren-9-one + NADPH + H+ (R05350)

## Substrates
- fluoren-9-ol; NAD+; NADP+

## Products
- fluoren-9-one; NADH; NADPH; H+

## Pathways
- Polycyclic aromatic hydrocarbon degradation (map00624)
- Metabolic pathways (map01100)
- Microbial metabolism in diverse environments (map01120)

Name of this enzyme: fluoren-9-ol dehydrogenase
EC 1.1.1.256
Class: Oxidoreductases > Acting on the CH-OH group of donors > With NAD+ or NADP+ as acceptor
Systematic name: fluoren-9-ol:NAD(P)+ oxidoreductase

## Comment
- Involved in the pathway for fluorene metabolism in Arthrobacter sp.

## History
- EC 1.1.1.256 created 2000

## References
- Casellas M et al. New metabolites in the degradation of fluorene by Arthrobacter sp. strain F101. Appl Environ Microbiol 63:819-26 (1997) PMID:9055403
- Grifoll M et al. Isolation and characterization of a fluorene-degrading bacterium: identification of ring oxidation and ring fission products. Appl Environ Microbiol 58:2910-7 (1992) PMID:1444405
